Reaction catalysed:
- N-(5-phospho-beta-D-ribosyl)anthranilate = 1-(2-carboxyphenylamino)-1-deoxy-D-ribulose 5-phosphate
Rhea reactions: N-(5-phospho-beta-D-ribosyl)anthranilate = 1-(2-carboxyphenylamino)-1-deoxy-D-ribulose 5-phosphate (RHEA:21540)
Pathways recorded on its proteins:
- Amino-acid biosynthesis; L-tryptophan biosynthesis; L-tryptophan from chorismate (408)
- Amino-acid biosynthesis; L-histidine biosynthesis; L-histidine from 5-phospho-alpha-D-ribose 1-diphosphate (18)

Swiss-Prot proteins (366 in 363 organisms):
- Acaryochloris marina (strain MBIC 11017): trpF (B0CA72)
- Acetivibrio thermocellus (strain ATCC 27405 / DSM 1237 / JCM 9322 / NBRC 103400 / NCIMB 10682 / NRRL B-4536 / VPI 7372) (Clostridium thermocellum): trpF (A3DDS6)
- Acidiphilium cryptum (strain JF-5): trpF (A5FZ94)
- Acidithiobacillus ferrooxidans (strain ATCC 23270 / DSM 14882 / CIP 104768 / NCIMB 8455) (Ferrobacillus ferrooxidans (strain ATCC 23270)): trpF (B7J4T0)
- Acinetobacter calcoaceticus: trpF (P16923)
- Aeropyrum pernix (strain ATCC 700893 / DSM 11879 / JCM 9820 / NBRC 100138 / K1): trpF (Q9Y8T6)
- Afipia carboxidovorans (strain ATCC 49405 / DSM 1227 / KCTC 32145 / OM5) (Oligotropha carboxidovorans): trpF (B6JCP1)
- Agrobacterium fabrum (strain C58 / ATCC 33970) (Agrobacterium tumefaciens (strain C58)): trpF (Q8UJB1)
- Alcanivorax borkumensis (strain ATCC 700651 / DSM 11573 / NCIMB 13689 / SK2): trpF (Q0VPI8)
- Aquifex aeolicus (strain VF5): trpF (O67853)
- Arabidopsis thaliana (Mouse-ear cress): PAI1 (Q42440), PAI2 (Q42527), PAI3 (Q8LPI9)
- Archaeoglobus fulgidus (strain ATCC 49558 / DSM 4304 / JCM 9628 / NBRC 100126 / VC-16): trpF (O28671)
- Aspergillus awamori (Black koji mold): trpC (P18483)
- Aspergillus nidulans (strain FGSC A4 / ATCC 38163 / CBS 112.46 / NRRL 194 / M139) (Emericella nidulans): trpC (P06531)
- Aspergillus niger: trpC (P05328)
- Azorhizobium caulinodans (strain ATCC 43989 / DSM 5975 / JCM 20966 / LMG 6465 / NBRC 14845 / NCIMB 13405 / ORS 571): trpF (A8HQ40)
- Azotobacter vinelandii (strain DJ / ATCC BAA-1303): trpF (C1DQD4)
- Bacillus anthracis: trpF (Q81TL9)
- Bacillus anthracis (strain A0248): trpF (C3P3T9)
- Bacillus anthracis (strain CDC 684 / NRRL 3495): trpF (C3LAV9)
- Bacillus cereus (strain 03BB102): trpF (C1ELE9)
- Bacillus cereus (strain AH187): trpF (B7I0F1)
- Bacillus cereus (strain AH820): trpF (B7JES9)
- Bacillus cereus (strain ATCC 10987 / NRS 248): trpF (Q73BQ8)
- Bacillus cereus (strain ATCC 14579 / DSM 31 / CCUG 7414 / JCM 2152 / NBRC 15305 / NCIMB 9373 / NCTC 2599 / NRRL B-3711): trpF (Q81GG6)
- Bacillus cereus (strain B4264): trpF (B7HH00)
- Bacillus cereus (strain G9842): trpF (B7IM75)
- Bacillus cereus (strain Q1): trpF (B9IU37)
- Bacillus cereus (strain ZK / E33L): trpF (Q63EC8)
- Bacillus licheniformis (strain ATCC 14580 / DSM 13 / JCM 2505 / CCUG 7422 / NBRC 12200 / NCIMB 9375 / NCTC 10341 / NRRL NRS-1264 / Gibson 46): trpF (Q65I34)
- Bacillus mycoides (strain KBAB4) (Bacillus weihenstephanensis): trpF (A9VJW1)
- Bacillus subtilis (strain 168): trpF (P20167)
- Bacillus thuringiensis (strain Al Hakam): trpF (A0RB63)
- Bacillus thuringiensis subsp. konkukian (strain 97-27): trpF (Q6HLU5)
- Bacillus velezensis (strain DSM 23117 / BGSC 10A6 / LMG 26770 / FZB42) (Bacillus amyloliquefaciens subsp. plantarum): trpF (A7Z617)
- Beijerinckia indica subsp. indica (strain ATCC 9039 / DSM 1715 / NCIMB 8712): trpF (B2IKV4)
- Bordetella avium (strain 197N): trpF (Q2KYM1)
- Bordetella bronchiseptica (strain ATCC BAA-588 / NCTC 13252 / RB50) (Alcaligenes bronchisepticus): trpF (Q7WKG8)
- Bordetella parapertussis (strain 12822 / ATCC BAA-587 / NCTC 13253): trpF (Q7W923)
- Bordetella pertussis (strain Tohama I / ATCC BAA-589 / NCTC 13251): trpF (Q7VY68)
- Bordetella petrii (strain ATCC BAA-461 / DSM 12804 / CCUG 43448 / CIP 107267 / Se-1111R): trpF (A9IRJ9)
- Bradyrhizobium diazoefficiens (strain JCM 10833 / BCRC 13528 / IAM 13628 / NBRC 14792 / USDA 110): trpF (Q89WE6)
- Bradyrhizobium sp. (strain BTAi1 / ATCC BAA-1182): trpF (A5E8A5)
- Bradyrhizobium sp. (strain ORS 278): trpF (A4YJI7)
- Brevibacillus brevis (strain 47 / JCM 6285 / NBRC 100599): trpF (C0ZCE4)
- Brucella abortus (strain 2308): trpF (Q2YQW4)
- Brucella abortus (strain S19): trpF (B2S9A6)
- Brucella abortus biovar 1 (strain 9-941): trpF (Q57AE9)
- Brucella canis (strain ATCC 23365 / NCTC 10854 / RM-666): trpF (A9M9U3)
- Brucella melitensis biotype 1 (strain ATCC 23456 / CCUG 17765 / NCTC 10094 / 16M): trpF (P67003)
- Brucella melitensis biotype 2 (strain ATCC 23457): trpF (C0RFZ5)
- Brucella suis (strain ATCC 23445 / NCTC 10510): trpF (B0CJK9)
- Brucella suis biovar 1 (strain 1330): trpF (P67004)
- Buchnera aphidicola subsp. Acyrthosiphon pisum (strain APS) (Acyrthosiphon pisum symbiotic bacterium): trpC (P57366)
- Buchnera aphidicola subsp. Baizongia pistaciae (strain Bp): trpC (P59459)
- Buchnera aphidicola subsp. Diuraphis noxia: trpC (O68427)
- Buchnera aphidicola subsp. Schizaphis graminum (strain Sg): trpC (P42393)
- Buchnera aphidicola subsp. Schlechtendalia chinensis: trpC (Q44603)
- Caldanaerobacter subterraneus subsp. tengcongensis (strain DSM 15242 / JCM 11007 / NBRC 100824 / MB4) (Thermoanaerobacter tengcongensis): trpF (Q8R9M8)
- Campylobacter jejuni (strain RM1221): trpF (Q5HWC0)
- Campylobacter jejuni subsp. jejuni serotype O:2 (strain ATCC 700819 / NCTC 11168): trpF (Q9PIF3)
- Campylobacter jejuni subsp. jejuni serotype O:6 (strain 81116 / NCTC 11828): trpF (A8FKD6)
- Candida albicans (strain SC5314 / ATCC MYA-2876) (Yeast): TRP1 (P43073)
- Candida glabrata (strain ATCC 2001 / BCRC 20586 / JCM 3761 / NBRC 0622 / NRRL Y-65 / CBS 138) (Yeast) (Nakaseomyces glabratus): TRP1 (P50857)
- Caulobacter sp. (strain K31): trpF (B0T692)
- Caulobacter vibrioides (strain ATCC 19089 / CIP 103742 / CB 15) (Caulobacter crescentus): trpF (P12289)
- Cellvibrio japonicus (strain Ueda107) (Pseudomonas fluorescens subsp. cellulosa): trpF (B3PFN8)
- Cereibacter sphaeroides (strain ATCC 17023 / DSM 158 / JCM 6121 / CCUG 31486 / LMG 2827 / NBRC 12203 / NCIMB 8253 / ATH 2.4.1.) (Rhodobacter sphaeroides): trpF (Q9X4E3)
- Cereibacter sphaeroides (strain ATCC 17029 / ATH 2.4.9) (Rhodobacter sphaeroides): trpF (A3PPV2)
- Chelativorans sp. (strain BNC1): trpF (Q11KK8)
- Chlamydia caviae (strain ATCC VR-813 / DSM 19441 / 03DC25 / GPIC) (Chlamydophila caviae): trpF (Q822W4)
- Chlamydia felis (strain Fe/C-56) (Chlamydophila felis): trpF (Q254S9)
- Chlamydia muridarum (strain MoPn / Nigg): trpF (Q9PK67)
- Chlamydia trachomatis serovar A (strain ATCC VR-571B / DSM 19440 / HAR-13): trpF (Q3KM33)
- Chlamydia trachomatis serovar D (strain ATCC VR-885 / DSM 19411 / UW-3/Cx): trpF (O84331)
- Chlamydia trachomatis serovar L2 (strain ATCC VR-902B / DSM 19102 / 434/Bu): trpF (B0B7P4)
- Chlamydia trachomatis serovar L2b (strain UCH-1/proctitis): trpF (B0BBV9)
- Chlorobaculum parvum (strain DSM 263 / NCIMB 8327) (Chlorobium vibrioforme subsp. thiosulfatophilum): trpF (B3QMF2)
- Chlorobaculum tepidum (strain ATCC 49652 / DSM 12025 / NBRC 103806 / TLS) (Chlorobium tepidum): trpF (Q8KEH1)
- Chlorobium chlorochromatii (strain CaD3): trpF (Q3AQC1)
- Chlorobium luteolum (strain DSM 273 / BCRC 81028 / 2530) (Pelodictyon luteolum): trpF (Q3B533)
- Chlorobium phaeobacteroides (strain BS1): trpF (B3EKM6)
- Chlorobium phaeobacteroides (strain DSM 266 / SMG 266 / 2430): trpF (A1BEZ1)
- Chlorobium phaeovibrioides (strain DSM 265 / 1930) (Prosthecochloris vibrioformis (strain DSM 265)): trpF (A4SF78)
- Chloroherpeton thalassium (strain ATCC 35110 / GB-78): trpF (B3QS44)
- Chromohalobacter israelensis (strain ATCC BAA-138 / DSM 3043 / CIP 106854 / NCIMB 13768 / 1H11) (Chromohalobacter salexigens): trpF (Q1QY43)
- Citrifermentans bemidjiense (strain ATCC BAA-1014 / DSM 16622 / JCM 12645 / Bem) (Geobacter bemidjiensis): trpF (B5EBV0)
- Clostridium acetobutylicum (strain ATCC 824 / DSM 792 / JCM 1419 / IAM 19013 / LMG 5710 / NBRC 13948 / NRRL B-527 / VKM B-1787 / 2291 / W): trpF (Q97EF4)
- Clostridium beijerinckii (strain ATCC 51743 / NCIMB 8052) (Clostridium acetobutylicum): trpF (A6LU95)
- Clostridium kluyveri (strain ATCC 8527 / DSM 555 / NBRC 12016 / NCIMB 10680 / K1): trpF (A5N7N9)
- Clostridium kluyveri (strain NBRC 12016): trpF (B9E150)
- Cochliobolus heterostrophus (Southern corn leaf blight fungus) (Bipolaris maydis): TRP1 (Q92411)
- Corynebacterium glutamicum (strain ATCC 13032 / DSM 20300 / JCM 1318 / BCRC 11384 / CCUG 27702 / LMG 3730 / NBRC 12168 / NCIMB 10025 / NRRL B-2784 / 534): trpC (P06560)
- Crocosphaera subtropica (strain ATCC 51142 / BH68) (Cyanothece sp. (strain ATCC 51142)): trpF (B1WT19)
- Cryptococcus deneoformans (strain B-3501A) (Cryptococcus neoformans var. neoformans serotype D): TRP1 (P0CN87)
- Cryptococcus deneoformans (strain JEC21 / ATCC MYA-565) (Cryptococcus neoformans var. neoformans serotype D): TRP1 (P0CN86)
- Cryptococcus neoformans (strain H99 / ATCC 208821 / CBS 10515 / FGSC 9487) (Cryptococcus neoformans var. grubii serotype A): TRP1 (P27710)
- Dechloromonas aromatica (strain RCB): trpF (Q47HQ6)
- Dehalococcoides mccartyi (strain ATCC BAA-2266 / KCTC 15142 / 195) (Dehalococcoides ethenogenes (strain 195)): trpF (Q3Z6G4)
- Dehalococcoides mccartyi (strain CBDB1): trpF (Q3ZZ13)
- Deinococcus radiodurans (strain ATCC 13939 / DSM 20539 / JCM 16871 / CCUG 27074 / LMG 4051 / NBRC 15346 / NCIMB 9279 / VKM B-1422 / R1): trpF (Q9RY28)
- Desulfatibacillum aliphaticivorans: trpF (B8FA39)
- Desulfitobacterium hafniense (strain DSM 10664 / DCB-2): trpF (B8FVH4)
- Desulfitobacterium hafniense (strain Y51): trpF (Q24SK5)
- Desulforamulus reducens (strain ATCC BAA-1160 / DSM 100696 / MI-1) (Desulfotomaculum reducens): trpF (A4J148)
- Desulforudis audaxviator (strain MP104C): trpF (B1I3Z6)
- Desulfovibrio desulfuricans (strain ATCC 27774 / DSM 6949 / MB): trpF (B8J162)
- Endomicrobium trichonymphae: trpF (B1GZC1)
- Eremothecium gossypii (strain ATCC 10895 / CBS 109.51 / FGSC 9923 / NRRL Y-1056) (Yeast) (Ashbya gossypii): TRP1 (Q757J9)
- Erythrobacter litoralis (strain HTCC2594): trpF (Q2N9N2)
- Escherichia coli (strain K12): trpC (P00909)
- Escherichia coli O157:H7: trpC (Q8X7B7)
- Geobacillus thermodenitrificans (strain NG80-2): trpF (A4IQ83)
- Geobacter metallireducens (strain ATCC 53774 / DSM 7210 / GS-15): trpF (Q39SQ9)
- Geobacter sp. (strain M21): trpF (C6DYM2)
- Geobacter sulfurreducens (strain ATCC 51573 / DSM 12127 / PCA): trpF (Q74AH7)
- Geotalea daltonii (strain DSM 22248 / JCM 15807 / FRC-32) (Geobacter daltonii): trpF (B9M5M0)
- Geotalea uraniireducens (strain Rf4) (Geobacter uraniireducens): trpF (A5GES5)
- Gillisella ampelina (strain ATCC BAA-846 / DSM 112012 / S4) (Agrobacterium vitis): trpF (B9JXV5)
- Gloeobacter violaceus (strain ATCC 29082 / PCC 7421): trpF (Q7NML1)
- Gloeothece citriformis (strain PCC 7424) (Cyanothece sp. (strain PCC 7424)): trpF (B7KC08)
- Granulibacter bethesdensis (strain ATCC BAA-1260 / CGDNIH1): trpF (Q0BQI7)
- Haemophilus influenzae (strain ATCC 51907 / DSM 11121 / KW20 / Rd): trpC (P46451)
- Hahella chejuensis (strain KCTC 2396): trpF (Q2SJD2)
- Halalkalibacterium halodurans (strain ATCC BAA-125 / DSM 18197 / FERM 7344 / JCM 9153 / C-125) (Bacillus halodurans): trpF (Q9KCB1)
- Haloarcula marismortui (strain ATCC 43049 / DSM 3752 / JCM 8966 / VKM B-1809) (Halobacterium marismortui): trpF (Q5V212)
- Halobacterium salinarum (strain ATCC 29341 / DSM 671 / R1): trpF (B0R621)
- Halobacterium salinarum (strain ATCC 700922 / JCM 11081 / NRC-1) (Halobacterium halobium): trpF (Q9HPG4)
- Haloferax volcanii (strain ATCC 29605 / DSM 3757 / JCM 8879 / NBRC 14742 / NCIMB 2012 / VKM B-1768 / DS2) (Halobacterium volcanii): trpF (P52563)
- Halorhodospira halophila (strain DSM 244 / SL1) (Ectothiorhodospira halophila (strain DSM 244 / SL1)): trpF (A1WY07)
- Halorubrum lacusprofundi (strain ATCC 49239 / DSM 5036 / JCM 8891 / ACAM 34): trpF (B9LQ97)
- Helicobacter pylori (strain ATCC 700392 / 26695) (Campylobacter pylori): trpC (O25867)
- Helicobacter pylori (strain J99 / ATCC 700824) (Campylobacter pylori J99): trpC (Q9ZJU8)
- Herminiimonas arsenicoxydans: trpF (A4G4G1)
- Hyphomonas neptunium (strain ATCC 15444): trpF (Q0BWJ4)
- Jannaschia sp. (strain CCS1): trpF (Q28LA8)
- Kluyveromyces lactis (strain ATCC 8585 / CBS 2359 / DSM 70799 / NBRC 1267 / NRRL Y-1140 / WM37) (Yeast) (Candida sphaerica): TRP1 (P13997)
- Komagataella pastoris (Yeast) (Pichia pastoris): TRP1 (O13504)
- Lachnoclostridium phytofermentans (strain ATCC 700394 / DSM 18823 / ISDg) (Clostridium phytofermentans): trpF (A9KL42)
- Lacticaseibacillus casei (Lactobacillus casei): trpF (P17218)
- Lacticaseibacillus casei (strain BL23) (Lactobacillus casei): trpF (B3W6W7)
- Lacticaseibacillus paracasei (strain ATCC 334 / BCRC 17002 / CCUG 31169 / CIP 107868 / KCTC 3260 / NRRL B-441) (Lactobacillus paracasei): trpF (Q03CY2)
- Lactiplantibacillus plantarum (strain ATCC BAA-793 / NCIMB 8826 / WCFS1) (Lactobacillus plantarum): trpF (Q88WI1)
- Lactococcus lactis subsp. lactis (strain IL1403) (Streptococcus lactis): trpF (Q02002)
- Legionella pneumophila (strain Corby): trpF (A5IBF6)
- Legionella pneumophila (strain Lens): trpF (Q5WX33)
- Legionella pneumophila (strain Paris): trpF (Q5X5Q3)
- Legionella pneumophila subsp. pneumophila (strain Philadelphia 1 / ATCC 33152 / DSM 7513): trpF (Q5ZVY5)
- Leptospira borgpetersenii serovar Hardjo-bovis (strain JB197): trpF (Q04RT3)
- Leptospira borgpetersenii serovar Hardjo-bovis (strain L550): trpF (Q051T8)
- Leptospira interrogans serogroup Icterohaemorrhagiae serovar Lai (strain 56601): trpF (Q8F495)
- Leptospira interrogans serogroup Icterohaemorrhagiae serovar copenhageni (strain Fiocruz L1-130): trpF (Q72RH2)
- Leptothrix cholodnii (strain ATCC 51168 / LMG 8142 / SP-6) (Leptothrix discophora (strain SP-6)): trpF (B1XY47)
- Lipomyces starkeyi (Oleaginous yeast): TRP1 (Q01128)
- Listeria innocua serovar 6a (strain ATCC BAA-680 / CLIP 11262): trpF (Q92B80)
- Listeria monocytogenes serotype 4a (strain HCC23): trpF (B8DHB3)
- Listeria monocytogenes serotype 4b (strain CLIP80459): trpF (C1KVS6)
- Listeria monocytogenes serotype 4b (strain F2365): trpF (Q71Z39)
- Listeria monocytogenes serovar 1/2a (strain ATCC BAA-679 / EGD-e): trpF (Q8Y6Q5)
- Listeria welshimeri serovar 6b (strain ATCC 35897 / DSM 20650 / CCUG 15529 / CIP 8149 / NCTC 11857 / SLCC 5334 / V8): trpF (A0AJ81)
- Magnetococcus marinus (strain ATCC BAA-1437 / JCM 17883 / MC-1): trpF (A0LA38)
- Maricaulis maris (strain MCS10) (Caulobacter maris): trpF (Q0ATJ7)
- Maridesulfovibrio salexigens (strain ATCC 14822 / DSM 2638 / NCIMB 8403 / VKM B-1763) (Desulfovibrio salexigens): trpF (C6C1D3)
- Marinobacter nauticus (strain ATCC 700491 / DSM 11845 / VT8) (Marinobacter aquaeolei): trpF (A1U0X4)
- Marinomonas sp. (strain MWYL1): trpF (A6VWY4)
- Mesorhizobium japonicum (strain LMG 29417 / CECT 9101 / MAFF 303099) (Mesorhizobium loti (strain MAFF 303099)): trpF (Q98CN8)
- Methanocaldococcus jannaschii (strain ATCC 43067 / DSM 2661 / JAL-1 / JCM 10045 / NBRC 100440) (Methanococcus jannaschii): trpF (Q57893)
- Methanocella arvoryzae (strain DSM 22066 / NBRC 105507 / MRE50): trpF (Q0W628)
- Methanococcus aeolicus (strain ATCC BAA-1280 / DSM 17508 / OCM 812 / Nankai-3): trpF (A6UW24)
- Methanococcus maripaludis (strain C5 / ATCC BAA-1333): trpF (A4FXH5)
- Methanococcus maripaludis (strain C6 / ATCC BAA-1332): trpF (A9AAU4)
- Methanococcus maripaludis (strain C7 / ATCC BAA-1331): trpF (A6VFU0)
- Methanococcus maripaludis (strain DSM 14266 / JCM 13030 / NBRC 101832 / S2 / LL): trpF (Q6LYI7)
- Methanococcus vannielii (strain ATCC 35089 / DSM 1224 / JCM 13029 / OCM 148 / SB): trpF (A6UP16)
- Methanococcus voltae: trpF (P14718)
- Methanopyrus kandleri (strain AV19 / DSM 6324 / JCM 9639 / NBRC 100938): trpF (Q8TXZ9)
- Methanoregula boonei (strain DSM 21154 / JCM 14090 / 6A8): trpF (A7I4T5)
- Methanosarcina acetivorans (strain ATCC 35395 / DSM 2834 / JCM 12185 / C2A): trpF (Q8TLP6)
- Methanosarcina mazei (strain ATCC BAA-159 / DSM 3647 / Goe1 / Go1 / JCM 11833 / OCM 88) (Methanosarcina frisia): trpF1 (Q8PT98), trpF2 (Q8PRX4)
- Methanothermobacter marburgensis (strain ATCC BAA-927 / DSM 2133 / JCM 14651 / NBRC 100331 / OCM 82 / Marburg) (Methanobacterium thermoautotrophicum): trpF (P26941)
- Methanothermobacter thermautotrophicus (strain ATCC 29096 / DSM 1053 / JCM 10044 / NBRC 100330 / Delta H) (Methanobacterium thermoautotrophicum): trpF (O27695)
- Methanothrix thermoacetophila (strain DSM 6194 / JCM 14653 / NBRC 101360 / PT) (Methanosaeta thermophila): trpF (A0B9D8)
- Methylibium petroleiphilum (strain ATCC BAA-1232 / LMG 22953 / PM1): trpF (A2SHS5)
- Microcystis aeruginosa (strain NIES-843 / IAM M-2473): trpF (B0JNJ4)
- Moorella thermoacetica (strain ATCC 39073 / JCM 9320): trpF (Q2RIT8)
- Mycobacterium avium (strain 104): priA (A0QHH8)
- Mycobacterium bovis (strain ATCC BAA-935 / AF2122/97): priA (P60579)
- Mycobacterium bovis (strain BCG / Pasteur 1173P2): priA (A1KJ19)
- Mycobacterium bovis (strain BCG / Tokyo 172 / ATCC 35737 / TMC 1019): priA (C1ANM5)
- Mycobacterium leprae (strain TN): priA (Q9CC56)
- Mycobacterium sp. (strain JLS): priA (A3Q127)
- Mycobacterium sp. (strain KMS): priA (A1UHK4)
- Mycobacterium sp. (strain MCS): priA (Q1B7G8)
- Mycobacterium tuberculosis (strain ATCC 25177 / H37Ra): priA (A5U2V9)
- Mycobacterium tuberculosis (strain ATCC 25618 / H37Rv): priA (P9WMM5)
- Mycobacterium tuberculosis (strain CDC 1551 / Oshkosh): priA (P9WMM4)
- Mycobacterium ulcerans (strain Agy99): priA (A0PP18)
- Mycobacteroides abscessus (strain ATCC 19977 / DSM 44196 / CCUG 20993 / CIP 104536 / JCM 13569 / NCTC 13031 / TMC 1543 / L948) (Mycobacterium abscessus): priA (B1MBX5)
- Mycolicibacterium paratuberculosis (strain ATCC BAA-968 / K-10) (Mycobacterium paratuberculosis): priA (P60583)
- Mycolicibacterium vanbaalenii (strain DSM 7251 / JCM 13017 / BCRC 16820 / KCTC 9966 / NRRL B-24157 / PYR-1) (Mycobacterium vanbaalenii): priA (A1T8W5)
- Myxococcus xanthus (strain DK1622): trpF (Q1CZH4)
- Natronomonas pharaonis (strain ATCC 35678 / DSM 2160 / CIP 103997 / JCM 8858 / NBRC 14720 / NCIMB 2260 / Gabara) (Halobacterium pharaonis): trpF (Q3IQ37)
- Neisseria gonorrhoeae (strain ATCC 700825 / FA 1090): trpF (Q5F9X5)
- Neisseria gonorrhoeae (strain NCCP11945): trpF (B4RJU3)
- Neisseria meningitidis serogroup A / serotype 4A (strain DSM 15465 / Z2491): trpF (Q9JVD1)
- Neisseria meningitidis serogroup B (strain ATCC BAA-335 / MC58): trpF (Q9K0C6)
- Neisseria meningitidis serogroup C (strain 053442): trpF (A9M342)
- Neisseria meningitidis serogroup C / serotype 2a (strain ATCC 700532 / DSM 15464 / FAM18): trpF (A1KSV1)
- Neurospora crassa (strain ATCC 24698 / 74-OR23-1A / CBS 708.71 / DSM 1257 / FGSC 987): trp-1 (P00908)
- Nitratiruptor sp. (strain SB155-2): trpF (A6Q1S6)
- Nitrobacter hamburgensis (strain DSM 10229 / NCIMB 13809 / X14): trpF (Q1QS32)
- Nitrobacter winogradskyi (strain ATCC 25391 / DSM 10237 / CIP 104748 / NCIMB 11846 / Nb-255): trpF (Q3SWL7)
- Nitrosococcus oceani (strain ATCC 19707 / BCRC 17464 / JCM 30415 / NCIMB 11848 / C-107): trpF (Q3JCB9)
- Nitrosomonas europaea (strain ATCC 19718 / CIP 103999 / KCTC 2705 / NBRC 14298): trpF (Q82WI3)
- Nitrosomonas eutropha (strain DSM 101675 / C91 / Nm57): trpF (Q0AGX6)
- Nitrosospira multiformis (strain ATCC 25196 / NCIMB 11849 / C 71): trpF (Q2Y7R3)
- Nostoc punctiforme (strain ATCC 29133 / PCC 73102): trpF (B2J1L6)
- Nostoc sp. (strain PCC 7120 / SAG 25.82 / UTEX 2576): trpF (Q8YLL0)
- Oceanobacillus iheyensis (strain DSM 14371 / CIP 107618 / JCM 11309 / KCTC 3954 / HTE831): trpF (Q8ESU3)
- Parabacteroides distasonis (strain ATCC 8503 / DSM 20701 / CIP 104284 / JCM 5825 / NCTC 11152): trpF (A6L9J9)
- Paracoccus denitrificans (strain Pd 1222): trpF (A1B8L1)
- Paramagnetospirillum magneticum (strain ATCC 700264 / AMB-1) (Magnetospirillum magneticum): trpF (Q2W020)
- Parvibaculum lavamentivorans (strain DS-1 / DSM 13023 / NCIMB 13966): trpF (A7HPD4)
- Pasteurella multocida (strain Pm70): trpC (P57855)
- Pelobacter propionicus (strain DSM 2379 / NBRC 103807 / OttBd1): trpF (A1ANJ2)
- Pelodictyon phaeoclathratiforme (strain DSM 5477 / BU-1): trpF (B4SD44)
- Penicillium chrysogenum (Penicillium notatum): trpC (P24773)
- Petrotoga mobilis (strain DSM 10674 / SJ95): trpF (A9BHQ4)
- Phanerodontia chrysosporium (White-rot fungus) (Sporotrichum pruinosum): TRPC (P25170)
- Phocaeicola vulgatus (strain ATCC 8482 / DSM 1447 / JCM 5826 / CCUG 4940 / NBRC 14291 / NCTC 11154) (Bacteroides vulgatus): trpF (A6L7N0)
- Phycomyces blakesleeanus: trp1 (P20409)
- Phytophthora nicotianae (Potato buckeye rot agent) (Phytophthora parasitica): TRP1 (P24920)
- Picosynechococcus sp. (strain ATCC 27264 / PCC 7002 / PR-6) (Agmenellum quadruplicatum): trpF (B1XNB2)
- Priestia megaterium (strain ATCC 12872 / QMB1551) (Bacillus megaterium): trpF (P70938)
- Prosthecochloris aestuarii (strain DSM 271 / SK 413): trpF (B4S715)
- Pseudomonas aeruginosa (strain ATCC 15692 / DSM 22644 / CIP 104116 / JCM 14847 / LMG 12228 / 1C / PRS 101 / PAO1): trpF (Q59649)
- Pseudomonas aeruginosa (strain LESB58): trpF (B7VBQ7)
- Pseudomonas aeruginosa (strain UCBPP-PA14): trpF (Q02PS6)
- Pseudomonas entomophila (strain DSM 28517 / CCUG 61470 / CECT 7985 / L48): trpF (Q1ICS3)
- Pseudomonas fluorescens (strain ATCC BAA-477 / NRRL B-23932 / Pf-5): trpF (Q4KEZ9)
- Pseudomonas fluorescens (strain Pf0-1): trpF (Q3KF16)
- Pseudomonas fluorescens (strain SBW25): trpF (C3JZS5)
- Pseudomonas paraeruginosa (strain DSM 24068 / PA7) (Pseudomonas aeruginosa (strain PA7)): trpF (A6V2W1)
- Pseudomonas putida (strain ATCC 47054 / DSM 6125 / CFBP 8728 / NCIMB 11950 / KT2440): trpF (Q88LE0)
- Pseudomonas putida (strain ATCC 700007 / DSM 6899 / JCM 31910 / BCRC 17059 / LMG 24140 / F1): trpF (A5W6Y0)
- Pseudomonas putida (strain GB-1): trpF (B0KF94)
- Pseudomonas putida (strain W619): trpF (B1J538)
- Pseudomonas savastanoi pv. phaseolicola (strain 1448A / Race 6) (Pseudomonas syringae pv. phaseolicola (strain 1448A / Race 6)): trpF (Q48L25)
- Pseudomonas syringae pv. syringae (strain B728a): trpF (Q4ZVW1)
- Pseudomonas syringae pv. tomato (strain ATCC BAA-871 / DC3000): trpF (Q87YI1)
- Pyrobaculum aerophilum (strain ATCC 51768 / DSM 7523 / JCM 9630 / CIP 104966 / NBRC 100827 / IM2): trpF (Q8ZV18)
- Pyrobaculum arsenaticum (strain DSM 13514 / JCM 11321 / PZ6): trpF (A4WKQ6)
- Pyrobaculum islandicum (strain DSM 4184 / JCM 9189 / GEO3): trpF (A1RVT3)
- Pyrococcus abyssi (strain GE5 / Orsay): trpF (Q9V1G7)
- Pyrococcus furiosus (strain ATCC 43587 / DSM 3638 / JCM 8422 / Vc1): trpF (Q8U092)
- Ralstonia nicotianae (strain ATCC BAA-1114 / GMI1000) (Ralstonia solanacearum): trpF (Q8XXX9)
- Ralstonia pickettii (strain 12J): trpF (B2U6Z0)
- Rhizobium etli (strain ATCC 51251 / DSM 11541 / JCM 21823 / NBRC 15573 / CFN 42): trpF (Q2KE83)
- Rhizobium etli (strain CIAT 652): trpF (B3PVV1)
- Rhizobium johnstonii (strain DSM 114642 / LMG 32736 / 3841) (Rhizobium leguminosarum bv. viciae): trpF (Q1MND7)
- Rhizobium leguminosarum bv. trifolii (strain WSM2304): trpF (B5ZV69)
- Rhizobium meliloti (strain 1021) (Ensifer meliloti) (Sinorhizobium meliloti): trpF (Q92TD0)
- Rhizobium rhizogenes (strain K84 / ATCC BAA-868) (Agrobacterium radiobacter): trpF (B9JG42)
- Rhodopseudomonas palustris (strain ATCC BAA-98 / CGA009): trpF (Q6NDN7)
- Rhodopseudomonas palustris (strain BisA53): trpF (Q07UH2)
- Rhodopseudomonas palustris (strain BisB18): trpF (Q21CB8)
- Rhodopseudomonas palustris (strain BisB5): trpF (Q13EQ3)
- Rhodopseudomonas palustris (strain HaA2): trpF (Q2J2G3)
- Rhodopseudomonas palustris (strain TIE-1): trpF (B3Q604)
- Rhodospirillum centenum (strain ATCC 51521 / SW): trpF (B6IVY6)
- Rhodospirillum rubrum (strain ATCC 11170 / ATH 1.1.1 / DSM 467 / LMG 4362 / NCIMB 8255 / S1): trpF (Q2RNS6)
- Rippkaea orientalis (strain PCC 8801 / RF-1) (Cyanothece sp. (strain PCC 8801)): trpF (B7JUH3)
- Roseiflexus castenholzii (strain DSM 13941 / HLO8): trpF (A7NS83)
- Roseiflexus sp. (strain RS-1): trpF (A5UYU9)
- Rubrobacter xylanophilus (strain DSM 9941 / JCM 11954 / NBRC 16129 / PRD-1): trpF (Q1AU93)
- Ruegeria sp. (strain TM1040) (Silicibacter sp.): trpF (Q1GK79)
- Saccharolobus solfataricus (strain ATCC 35092 / DSM 1617 / JCM 11322 / P2) (Sulfolobus solfataricus): trpF (P50386)
- Saccharomyces cerevisiae (strain ATCC 204508 / S288c) (Baker's yeast): TRP1 (P00912)
- Saccharomyces kudriavzevii (strain ATCC MYA-4449 / AS 2.2408 / CBS 8840 / NBRC 1802 / NCYC 2889) (Yeast): TRP1 (Q5XQP9)
- Salinibacter ruber (strain DSM 13855 / M31): trpF (Q2S1Z4)
- Salmonella typhi: trpC (Q8Z7D9)
- Salmonella typhimurium (strain LT2 / SGSC1412 / ATCC 700720): trpC (P00910)
- Schizosaccharomyces pombe (strain 972 / ATCC 24843) (Fission yeast): trp1 (Q92370)
- Shouchella clausii (strain KSM-K16) (Alkalihalobacillus clausii): trpF (Q5WGS2)
- Sinorhizobium fredii (strain NBRC 101917 / NGR234): trpF (C3MB98)
- Sinorhizobium medicae (strain WSM419) (Ensifer medicae): trpF (A6UEI0)
- Solibacter usitatus (strain Ellin6076): trpF (Q01NI7)
- Staphylococcus aureus (strain COL): trpF (Q5HG48)
- Staphylococcus aureus (strain MRSA252): trpF (Q6GH34)
- Staphylococcus aureus (strain MSSA476): trpF (Q6G9I8)
- Staphylococcus aureus (strain MW2): trpF (P67007)
- Staphylococcus aureus (strain Mu3 / ATCC 700698): trpF (A7X235)
- Staphylococcus aureus (strain Mu50 / ATCC 700699): trpF (P67005)
- Staphylococcus aureus (strain N315): trpF (P67006)
- Staphylococcus aureus (strain NCTC 8325 / PS 47): trpF (Q2FYR5)
- Staphylococcus aureus (strain USA300): trpF (Q2FH65)
- Staphylococcus aureus (strain bovine RF122 / ET3-1): trpF (Q2YXU8)
- Staphylococcus carnosus (strain TM300): trpF (B9DP52)
- Staphylococcus epidermidis (strain ATCC 12228 / FDA PCI 1200): trpF (Q8CSN5)
- Staphylococcus epidermidis (strain ATCC 35984 / DSM 28319 / BCRC 17069 / CCUG 31568 / BM 3577 / RP62A): trpF (Q5HPH1)
- Staphylococcus haemolyticus (strain JCSC1435): trpF (Q4L678)
- Stenotrophomonas maltophilia (strain K279a): trpF (B2FNZ5)
- Stenotrophomonas maltophilia (strain R551-3): trpF (B4SQV5)
- Streptococcus gordonii (strain Challis / ATCC 35105 / BCRC 15272 / CH1 / DL1 / V288): trpF (A8AW04)
- Streptococcus mutans serotype c (strain ATCC 700610 / UA159): trpF (Q8DVF4)
- Streptococcus pneumoniae (strain 70585): trpF (C1C967)
- Streptococcus pneumoniae (strain ATCC 700669 / Spain 23F-1): trpF (B8ZN60)
- Streptococcus pneumoniae (strain ATCC BAA-255 / R6): trpF (Q8DNM7)
- Streptococcus pneumoniae (strain Hungary19A-6): trpF (B1I7S8)
- Streptococcus pneumoniae (strain JJA): trpF (C1CG43)
- Streptococcus pneumoniae (strain P1031): trpF (C1CMD4)
- Streptococcus pneumoniae (strain Taiwan19F-14): trpF (C1CT52)
- Streptococcus pneumoniae serotype 19F (strain G54): trpF (B5E7M4)
- Streptococcus pneumoniae serotype 2 (strain D39 / NCTC 7466): trpF (Q04IY8)
- Streptococcus pneumoniae serotype 4 (strain ATCC BAA-334 / TIGR4): trpF (Q97P31)
- Streptomyces avermitilis (strain ATCC 31267 / DSM 46492 / JCM 5070 / NBRC 14893 / NCIMB 12804 / NRRL 8165 / MA-4680): priA (Q82AA1)
- Streptomyces coelicolor (strain ATCC BAA-471 / A3(2) / M145): priA (P16250)
- Streptomyces griseus subsp. griseus (strain JCM 4626 / CBS 651.72 / NBRC 13350 / KCC S-0626 / ISP 5235): priA (B1W0M4)
- Stutzerimonas stutzeri (strain A1501) (Pseudomonas stutzeri): trpF (A4VKF4)
- Sulfolobus acidocaldarius (strain ATCC 33909 / DSM 639 / JCM 8929 / NBRC 15157 / NCIMB 11770): trpF (Q4J8X6)
- Sulfurihydrogenibium sp. (strain YO3AOP1): trpF (B2V7Q4)
- Sulfurovum sp. (strain NBC37-1): trpF (A6QC86)
- Symbiobacterium thermophilum (strain DSM 24528 / JCM 14929 / IAM 14863 / T): trpF (Q67PJ5)
- Synechococcus elongatus (strain ATCC 33912 / PCC 7942 / FACHB-805) (Anacystis nidulans R2): trpF (Q31R79)
- Synechococcus sp. (strain ATCC 27144 / PCC 6301 / SAUG 1402/1) (Anacystis nidulans): trpF (Q5N322)
- Synechococcus sp. (strain JA-2-3B'a(2-13)) (Cyanobacteria bacterium Yellowstone B-Prime): trpF (Q2JPT2)
- Synechococcus sp. (strain JA-3-3Ab) (Cyanobacteria bacterium Yellowstone A-Prime): trpF (Q2JW90)
- Synechocystis sp. (strain ATCC 27184 / PCC 6803 / Kazusa): trpF (P74435)
- Syntrophomonas wolfei subsp. wolfei (strain DSM 2245B / Goettingen): trpF (Q0B004)
- Syntrophus aciditrophicus (strain SB): trpF (Q2LUD8)
- Thermoanaerobacter pseudethanolicus (strain ATCC 33223 / 39E) (Clostridium thermohydrosulfuricum): trpF (B0K8T5)
- Thermoanaerobacter sp. (strain X514): trpF (B0K2U0)
- Thermococcus kodakarensis (strain ATCC BAA-918 / JCM 12380 / KOD1) (Pyrococcus kodakaraensis (strain KOD1)): trpF (Q9YGB1)
- Thermodesulfovibrio yellowstonii (strain ATCC 51303 / DSM 11347 / YP87): trpF (B5YKL4)
- Thermoplasma volcanium (strain ATCC 51530 / DSM 4299 / JCM 9571 / NBRC 15438 / GSS1): trpF (Q979V6)
- Thermosynechococcus vestitus (strain NIES-2133 / IAM M-273 / BP-1): trpF (Q8DGP3)
- Thermotoga maritima (strain ATCC 43589 / DSM 3109 / JCM 10099 / NBRC 100826 / MSB8): trpF (Q56320)
- Thermotoga neapolitana (strain ATCC 49049 / DSM 4359 / NBRC 107923 / NS-E): trpF (B9K6Z3)
- Thermotoga petrophila (strain ATCC BAA-488 / DSM 13995 / JCM 10881 / RKU-1): trpF (A5IKT2)
- Thermotoga sp. (strain RQ2): trpF (B1LA13)
- Thiobacillus denitrificans (strain ATCC 25259 / T1): trpF (Q3SHL8)
- Trichlorobacter lovleyi (strain ATCC BAA-1151 / DSM 17278 / SZ) (Geobacter lovleyi): trpF (B3E754)
- Trichodesmium erythraeum (strain IMS101): trpF (Q10XS2)
- Trichormus variabilis (strain ATCC 29413 / PCC 7937) (Anabaena variabilis): trpF (Q3MA33)
- Vibrio cholerae serotype O1 (strain ATCC 39315 / El Tor Inaba N16961): trpCF (Q9KST5)
- Vibrio parahaemolyticus serotype O3:K6 (strain RIMD 2210633): trpC (P22098)
- Wickerhamomyces anomalus (Yeast) (Hansenula anomala): TRP1 (Q875I3)
- Xanthomonas campestris pv. campestris (strain 8004): trpF (Q4UWD4)
- Xanthomonas campestris pv. campestris (strain ATCC 33913 / DSM 3586 / NCPPB 528 / LMG 568 / P 25): trpF (Q8P7R6)
- Xanthomonas campestris pv. campestris (strain B100): trpF (B0RR82)
- Xanthomonas citri pv. citri (strain 306): trpF (Q8PJ26)
- Xanthomonas euvesicatoria pv. vesicatoria (strain 85-10) (Xanthomonas campestris pv. vesicatoria): trpF (Q3BRL1)
- Xanthomonas oryzae pv. oryzae (strain KACC10331 / KXO85): trpF (Q5GXR3)
- Xanthomonas oryzae pv. oryzae (strain MAFF 311018): trpF (Q2P0U0)
- Xanthomonas oryzae pv. oryzae (strain PXO99A): trpF (B2SVN9)
- Xylella fastidiosa (strain 9a5c): trpF (Q9PDK5)
- Xylella fastidiosa (strain M12): trpF (B0U6K5)
- Xylella fastidiosa (strain M23): trpF (B2I9J1)
- Xylella fastidiosa (strain Temecula1 / ATCC 700964): trpF (Q87DS0)
- Yersinia pestis: trpC (Q8ZEG8)
- Zygosaccharomyces bailii: TRP1 (Q9HFW8)
- Zymomonas mobilis subsp. mobilis (strain ATCC 31821 / ZM4 / CP4): trpF (Q5NPZ5)
- Zymomonas mobilis subsp. pomaceae (strain ATCC 29192 / DSM 22645 / JCM 10191 / CCUG 17912 / NBRC 13757 / NCIMB 11200 / NRRL B-4491 / Barker I): trpF (Q9S3U4)

This is EC 5.3.1.24, phosphoribosylanthranilate isomerase.
Other names: N-(5'-phosphoribosyl)anthranilate isomerase; PRAI
Class: Isomerases (EC 5.-.-.-) > Intramolecular oxidoreductases (EC 5.3.-.-) > Interconverting aldoses and ketoses (EC 5.3.1.-)
Comments:
- In some organisms, this enzyme is part of a multifunctional protein together with one or more components of the system for biosynthesis of tryptophan (EC 2.4.2.18, EC 4.1.1.48, EC 4.1.3.27 and EC 4.2.1.20).
